Type: protein
Organism: Homo sapiens

Targets:
- [this protein] is a component of Neuronal nicotinic acetylcholine receptor complex, alpha3-alpha5-beta2 (complex). PMID 25460185
- [this protein] is a component of Neuronal nicotinic acetylcholine receptor complex, alpha3-alpha5-beta4 (complex). PMID 25460185
- [this protein] is a component of Neuronal nicotinic acetylcholine receptor complex, alpha3-alpha6-beta2-beta3 (complex). PMID 25460185
- [this protein] is a component of Neuronal nicotinic acetylcholine receptor complex, alpha3-alpha6-beta4 (complex). PMID 25460185

Regulator: CHRNA3
Identifier: P32297
Protein name: Neuronal acetylcholine receptor subunit alpha-3